MRGPRE-mediated signaling via G-alpha-s ("stimulatory", activating adenylate cyclase) and arrestin (ARRB1) following activation by L-tryptophocholate (Trp-CA), an amino-acid-conjugated bile acid produced by the microbiome (Human).
GO-CAM causal activity model. Organism: Homo sapiens.
Gene products: ALDOA, ARRB1, GCG, GNAS, MRGPRE

Activities in causal order:
1. G protein-coupled bile acid receptor activity, enabled by MRGPRE [PMID 40446798]
   input: GNAS [PMID 40446798]
   occurs in: plasma membrane (part of type L enteroendocrine cell) [PMID 40446798]
   part of: adenylate cyclase-activating G protein-coupled receptor signaling pathway (part of intracellular glucose homeostasis) [PMID 40446798]
   directly positively regulates (+) step 2 (GNAS G protein activity) [PMID 37963465]

2. G protein activity, enabled by GNAS [PMID 17110384]
   occurs in: cytoplasmic side of plasma membrane [PMID 12135370]
   part of: adenylate cyclase-activating G protein-coupled receptor signaling pathway (part of positive regulation of insulin secretion involved in cellular response to glucose stimulus (part of intracellular glucose homeostasis)) [PMID 40446798]
   indirectly positively regulates (+) step 6 (GCG hormone activity) [PMID 17110384]

3. G protein-coupled bile acid receptor activity, enabled by MRGPRE [PMID 40446798]
   input: ARRB1 [PMID 40446798]
   occurs in: plasma membrane (part of type L enteroendocrine cell) [PMID 40446798]
   part of: cell surface receptor signaling pathway (part of intracellular glucose homeostasis) [PMID 40446798]
   directly positively regulates (+) step 4 (ARRB1 protein-macromolecule adaptor activity) [PMID 40446798]

4. protein-macromolecule adaptor activity, enabled by ARRB1 [PMID 40446798]
   input: ALDOA [PMID 40446798]
   occurs in: cytoplasm [PMID 15611106]
   part of: cell surface receptor signaling pathway (part of intracellular glucose homeostasis) [PMID 40446798]
   indirectly positively regulates (+) step 5 (ALDOA fructose-bisphosphate aldolase activity) [PMID 40446798]

5. fructose-bisphosphate aldolase activity, enabled by ALDOA [PMID 14766013]
   part of: glycolytic process (part of positive regulation of insulin secretion involved in cellular response to glucose stimulus (part of positive regulation of insulin secretion involved in cellular response to glucose stimulus)) [PMID 14766013]
   indirectly positively regulates (+) step 6 (GCG hormone activity) [PMID 14766013]

6. hormone activity, enabled by GCG [PMID 22037645]
   occurs in: extracellular region [PMID 22037645]
   part of: regulation of insulin secretion (part of intracellular glucose homeostasis) [PMID 22037645]